2'''-N-Acetyl-6'''-deamino-6'''-hydroxyparomomycin II
KEGG compound C21261

Properties
Formula: C25H46N4O16
Exact mass: 658.2909
Mol weight: 658.65

Reactions
UDP-N-acetyl-alpha-D-glucosamine + 5-Ribosylparomamine <=> UDP + 2'''-N-Acetyl-6'''-deamino-6'''-hydroxyparomomycin II (R11282, EC 2.4.1.-)
2'''-N-Acetyl-6'''-deamino-6'''-hydroxyparomomycin II + H2O <=> 6'''-Deamino-6'''-hydroxyparomomycin II + Acetate (R11283, EC 3.5.1.-)

Pathways
Neomycin, kanamycin and gentamicin biosynthesis (map00524)
Biosynthesis of secondary metabolites (map01110)

Cross-references
PubChem: 315661360
ChEBI: 190268
